calycopterin
Rattus norvegicus, Comparative Toxicogenomics Database, MeSH C533734

Interactions in context:
- calycopterin results in decreased susceptibility to [Hydrogen Peroxide results in increased expression of BAX protein] (PMID 22081883)
- calycopterin results in decreased susceptibility to [Hydrogen Peroxide results in decreased expression of BCL2 protein] (PMID 22081883)
- calycopterin results in decreased susceptibility to [Hydrogen Peroxide results in increased expression of CASP12 protein modified form] (PMID 22081883)
- calycopterin results in decreased susceptibility to [Hydrogen Peroxide results in increased cleavage of CASP3 protein] (PMID 22081883)
- calycopterin results in decreased susceptibility to [Hydrogen Peroxide results in increased expression of CASP3 modified form] (PMID 22081883)
- calycopterin results in decreased susceptibility to [Hydrogen Peroxide results in decreased activity of CAT protein] (PMID 22081883)
- calycopterin results in decreased susceptibility to [Hydrogen Peroxide results in increased phosphorylation of MAPK1 protein] (PMID 22081883)
- calycopterin results in decreased susceptibility to [Hydrogen Peroxide results in increased phosphorylation of MAPK3 protein] (PMID 22081883)
- calycopterin results in decreased susceptibility to [Hydrogen Peroxide results in increased cleavage of PARP1 protein] (PMID 22081883)
- calycopterin results in decreased susceptibility to [Hydrogen Peroxide results in increased expression of PARP1 protein modified form] (PMID 22081883)
- calycopterin results in decreased susceptibility to [Hydrogen Peroxide results in increased expression of PTGS2 protein] (PMID 22081883)
- calycopterin results in decreased susceptibility to [Hydrogen Peroxide affects the localization of RELA protein] (PMID 22081883)
- calycopterin results in decreased susceptibility to [Hydrogen Peroxide results in increased expression of TNF protein] (PMID 22081883)
